Organism: Mus musculus

Receptors in cell-cell communication lists:
- [this ligand]: listed by CellChatDB v2, ConnectomeDB2025; PCDH signalling; cell-cell contact; PMID 35253643, 32694982, 25171406

Ligand: Pcdhgb6